Organism: Mus musculus
Source: PhosphoSitePlus kinase-substrate dataset
Notation: residue and position, then seven residues on each side, with modifiable residues in lower case

Substrates (1):
- Skp2 (S-phase kinase-associated protein 2): S256 ATLLSSCsRLDELNL (in vitro, human kinase)

Kinase: Prkag2 (protein kinase, AMP-activated, gamma 2 non-catalytic subunit)
